MMP13
Type: protein
Organism: Homo sapiens
Identifier: P45452
Protein name: Collagenase 3

Curated causal relations that act on it:
1. ETS1 (Protein C-ets-1) increases the expression of MMP13 by transcriptional regulation (indirect).
  Evidence (PMID 22270366; Homo sapiens, SKOV-3 cell): VEGF-induced MMP-9 and MMP-13 promoter activities were down-regulated in ETS-1 siRNA-transfected cells. it is hypothesized that the activation of PI3K/AKT and p38 MAPK by VEGF results in ETS-1 gene expression, which activates MMP-9 and MMP-13, leading to the invasion and scattering of SKOV-3 cells.
2. FGF2 (Fibroblast growth factor 2) increases the expression of MMP13 by transcriptional regulation (indirect).
  Evidence (PMID 15564063; Homo sapiens): Increased expression of RUNX2 in OA cartilage may contribute to increased expression of MMP-13. FGF2, which is present in OA synovial fluid, activated RUNX2 via the MEK/ERK pathway and increased MMP-13 expression.
3. ING2 (Inhibitor of growth protein 2) increases the expression of MMP13 by transcriptional regulation (indirect).
  Evidence (PMID 19437536; Homo sapiens, colonic adenocarcinoma cell line): ING2 is upregulated in colon cancer and increases invasion by enhanced MMP13 expression.
4. JUN (Transcription factor Jun) increases the expression of MMP13 by transcriptional regulation (indirect).
  Evidence (PMID 20338993; Homo sapiens): The activated c-Jun protein has been proven to activate binding to the MMP-13 promoter and also upregulate the amount of MMP-13.
5. MAF (Transcription factor Maf) increases the expression of MMP13 by transcriptional regulation (indirect).
  Evidence (PMID 20067416; Homo sapiens): MMP-13 gene expression is regulated primarily at the transcriptional level. In this study, we investigated the role of c-maf in regulating MMP-13 transcription. Using transient transfection system with an c-maf construct, and MMP-13 promoter-luciferase constructs with specific mutations in transcription factor binding sites, we found that c-maf can significantly enhance MMP-13 promoter activity via the AP-1 sitecv
6. NfKb-p65/p50 (complex: NFKB1, RELA) increases the expression of MMP13 by transcriptional regulation (indirect).
  Evidence (PMID 12734180; Homo sapiens, chondrocyte cell line): The suppressive effect of IGF-1 and OP-1 on MMP-13 expression was due in part to down-regulation of the expression of pro-inflammatory cytokines and the activity of their intermediate molecules, including NF-kappaB and AP-1 factors.
7. PTH (Parathyroid hormone) increases the expression of MMP13 by transcriptional regulation (indirect).
  Evidence (PMID 17656568; Homo sapiens): Parathyroid hormone (PTH) functions as an essential regulator of calcium homeostasis and as a mediator of bone remodeling. We have already shown that PTH stimulates the expression of matrix metalloproteinase-13 (MMP-13), which is responsible for degrading components of extracellular matrix.
8. RUNX2 (Runt-related transcription factor 2) increases the expression of MMP13 by transcriptional regulation (indirect).
  Evidence (PMID 15564063; Homo sapiens): Increased expression of RUNX2 in OA cartilage may contribute to increased expression of MMP-13. FGF2, which is present in OA synovial fluid, activated RUNX2 via the MEK/ERK pathway and increased MMP-13 expression.
9. BMP7 (Bone morphogenetic protein 7) represses the expression of MMP13 by transcriptional regulation (indirect).
  Evidence (PMID 12734180; Homo sapiens, chondrocyte cell line): In the present study we investigated the inhibitory effects of IGF-1 and OP-1 on MMP-13 expression in human chondrocytes. We found that the suppressive effect of IGF-1 and OP-1 on the MMP-13 promoter activity was dose-dependent at the transcriptional level with a corresponding decrease in the level of MMP-13 protein.
10. CITED2 (Cbp/p300-interacting transactivator 2) represses the expression of MMP13 by transcriptional regulation (indirect).
  Evidence (PMID 12960175; Homo sapiens, C-28/I2 cell): CITED2 plays a major role in shear-induced down-regulation of MMP-1 and MMP-13 via a transforming growth factor-beta-dependent pathway.
11. HDAC4 (Histone deacetylase 4) represses the expression of MMP13 by transcriptional regulation (indirect).
  Evidence (PMID 17656568; Homo sapiens, UMR-106-01 cell): We have hypothesized that histone deacetylases (HDACs) are involved with PTH-induced MMP-13 gene expression in the osteoblastic cell line, UMR 106-01. We have shown that PTH profoundly regulates HDAC4 in UMR 106-01 cells through a PKA-dependent pathway, leading to removal of HDAC4 from the MMP-13 promoter and its enhanced transcription.
12. IGF1 (Insulin-like growth factor 1) represses the expression of MMP13 by transcriptional regulation (indirect).
  Evidence (PMID 12734180; Homo sapiens, chondrocyte cell line): In the present study we investigated the inhibitory effects of IGF-1 and OP-1 on MMP-13 expression in human chondrocytes. We found that the suppressive effect of IGF-1 and OP-1 on the MMP-13 promoter activity was dose-dependent at the transcriptional level with a corresponding decrease in the level of MMP-13 protein.
13. SPDEF (SAM pointed domain-containing Ets transcription factor) represses the expression of MMP13 by transcriptional regulation (indirect).
  Evidence (PMID 22761428; Homo sapiens, PrEC cell): Transcriptional analysis of several genes associated with tumor metastasis, invasion, and the epithelial-mesenchymal transition demonstrated that SPDEF expression selectively down-regulated MMP9 and MMP13 in prostate cancer cells.
14. STAT1 (Signal transducer and activator of transcription 1-alpha/beta) represses the expression of MMP13 by transcriptional regulation (indirect).
  Evidence (PMID 17179173; Homo sapiens, chondrocyte): IFNgamma, through its receptor, activates STAT1, which binds with CBP/p300 coactivator, sequesters it from the cell system, and thus inhibits transcriptional induction of the MMP13 gene in chondrocytes.
15. YBX1 (Y-box-binding protein 1) represses the expression of MMP13 by transcriptional regulation (indirect).
  Evidence (PMID 17822788; Homo sapiens): YB-1 binds to the MMP-13 promoter sequence and represses MMP-13 transactivation via the AP-1 site.